tRNA(Ser) (cpd11921) in ModelSEED biochemistry

formula C10H12N5O3R, charge 0, mass 251.0

KEGG C01650; BiGG trnaser

Formed in:
- 4.2 ATP + 0.05 L-Lysyl-tRNA + 0.13 L-Alanyl-tRNA + 0.07 L-Leucyl-tRNA + 0.03 L-Arginyl-tRNA + 0.04 Gln-tRNA(Gln) + 0.2 Glycyl-tRNA(Gly) + 0.02 L-Methionyl-tRNA + 0.04 L-Seryl-tRNA(Ser) + 0.08 L-Valyl-tRNA(Val) + 0.04 L-Prolyl-tRNA(Pro) + 0.02 L-Tyrosyl-tRNA(Tyr) + 0.04 L-Aspartyl-tRNA(Asp) + 0.04 L-Glutamyl-tRNA-Glu + 0.01 L-Histidyl-tRNA(His) + 0.05 L-Threonyl-tRNA(Thr) + 0.02 L-Cysteinyl-tRNA(Cys) + 0.05 L-Isoleucyl-tRNA(Ile) + 0.04 Asn-tRNA(Asn) + 0.02 L-Phenylalanyl-tRNA(Phe) + 0.01 L-Tryptophanyl-tRNA(Trp) <=> 4.2 ADP + 4.2 Phosphate + 0.0988 Protein + 0.02 tRNA(Tyr) + 0.13 tRNA(Ala) + 0.03 tRNA(Arg) + 0.04 tRNA(Asn) + 0.04 tRNA(Asp) + 0.02 tRNA(Cys) + 0.04 tRNA(Gln) + 0.04 tRNA-Glu + 0.2 tRNA(Gly) + 0.01 tRNA(His) + 0.05 tRNA(Ile) + 0.07 tRNA(Leu) + 0.05 tRNA(Lys) + 0.02 tRNA(Met) + 0.02 tRNA(Phe) + 0.04 tRNA(Pro) + 0.04 tRNA(Ser) + 0.05 tRNA(Thr) + 0.01 tRNA(Trp) + 0.08 tRNA(Val) (rxn12192)
- 19974 H2O + 19944 GTP + 1083 L-Alanyl-tRNA + 777 L-Leucyl-tRNA + 449 L-Arginyl-tRNA + 524 Gln-tRNA(Gln) + 934 Glycyl-tRNA(Gly) + 257 L-Methionyl-tRNA + 598 L-Seryl-tRNA(Ser) + 596 L-Valyl-tRNA(Val) + 436 L-Prolyl-tRNA(Pro) + 253 L-Tyrosyl-tRNA(Tyr) + 660 L-Aspartyl-tRNA(Asp) + 612 L-Glutamyl-tRNA-Glu + 177 L-Histidyl-tRNA(His) + 566 L-Threonyl-tRNA(Thr) + 107 L-Cysteinyl-tRNA(Cys) + 506 L-Isoleucyl-tRNA(Ile) + 507 Asn-tRNA(Asn) + 330 L-Phenylalanyl-tRNA(Phe) + 125 L-Tryptophanyl-tRNA(Trp) + 505 L-Lysine-tRNA (Lys) <=> 19944 Phosphate + 19944 GDP + 28346 H+ + 253 tRNA(Tyr) + 1083 tRNA(Ala) + 449 tRNA(Arg) + 507 tRNA(Asn) + 660 tRNA(Asp) + 107 tRNA(Cys) + 524 tRNA(Gln) + 612 tRNA-Glu + 934 tRNA(Gly) + 177 tRNA(His) + 506 tRNA(Ile) + 777 tRNA(Leu) + 505 tRNA(Lys) + 257 tRNA(Met) + 330 tRNA(Phe) + 436 tRNA(Pro) + 598 tRNA(Ser) + 566 tRNA(Thr) + 125 tRNA(Trp) + 596 tRNA(Val) + protein for shewanella MR-1 (aerobic growth) (rxn13742)
- L-Seryl-tRNA(Ser) <=> tRNA(Ser) + L-Serine_biomass (rxn31117)
- L-Seryl-tRNA(Ser) <=> tRNA(Ser) + C00065_biomass (rxn31609)
Consumed in:
- ATP + L-Serine + tRNA(Ser) <=> PPi + AMP + 2 H+ + L-Seryl-tRNA(Ser) (rxn06446, EC 6.1.1.11)